Ligand: compound 6a [PMID: 18942826]
Type: synthetic organic

Targets:
- lysine demethylase 4A [KDM4A] (inhibitor, inhibition; pIC50 6.2; human; PMID 18942826)
- lysine demethylase 4E [KDM4E] (inhibitor, inhibition; pIC50 5.8; human; PMID 18942826)